Text mining of the figure suggests these Homo sapiens genes: SPATA2, TRADD, RIPK1, MIB2, CYLD, IMPACT, TNF, TRAF2, ITCH

Caption: The activated TAK1 phosphorylates IKKα and IKKβ complexed with NEMO, which is required for the NF-κB transcriptional activity. In the absence of regulation to terminate the signaling pathway, NFK stimulates the expression of many genes, some of which promote persistent activity. IKKβ also phosphorylates Ser568 of CYLD to stimulate its DUB activity. The activated CYLD deconjugates K63-linked ubiquitin chains that trigger a cascade of reactions to terminate signal transduction.
Paper: Genotoxicity-Stimulated and CYLD-Driven Malignant Transformation. Adnan Erol. Cancer Manag Res. 2022;14:2339-2356. PMC9362849, F5
Pathway figure: Genotoxicity-Stimulated and CYLD-Driven Malignant Transformation
